Pathway figure: Proposed biosynthetic pathways for the production of coronafacoyl phytotoxins in P
Paper: Coronafacoyl Phytotoxin Biosynthesis and Evolution in the Common Scab Pathogen Streptomyces scabiei. Luke Bown, et al. Appl Environ Microbiol. 2017 Oct 1;83(19):e01169-17. PMC5601335, F2

Caption: Proposed biosynthetic pathways for the production of coronafacoyl phytotoxins in P. syringae and S. scabiei. The hypothetical pathway in P. syringae is indicated by blue arrows, whereas the hypothetical pathway in S. scabiei is indicated by red arrows. Biosynthetic intermediates that have been isolated from S. scabiei biosynthetic mutants are in hatched boxes.
